Signalling family: PTPRM signalling
Organism: Mus musculus
Source: CellChatDB v2

Ligand -> receptor pairs (+ joins subunits):
- Ptprm -> Ptprm (cell-cell contact; KEGG: mmu04514)

Ligand-side genes: Ptprm (Receptor-type tyrosine-protein phosphatase mu)
Receptor genes: Ptprm (Receptor-type tyrosine-protein phosphatase mu)